# Guanine nucleotide-binding protein-like 1 (gene GNL1, UniProt P36915, HMDBP08431, locus 6p21.3); also called GTP-binding protein HSR1

Organism: Homo sapiens
General function: Involved in GTP binding
Specific function: Possible regulatory or functional link with the histocompatibility cluster
Domains: MMR_HSR1 (PF01926)

## Associated metabolites
Guanosine triphosphate; Guanosine diphosphate; Guanosine monophosphate

## Gene Ontology
Component: cell part; intracellular
Function: binding; nucleotide binding; purine nucleotide binding; guanyl nucleotide binding; guanyl ribonucleotide binding; gtp binding

## References
PMID 14574404, PMID 15489334, PMID 18669648, PMID 19690332, PMID 17525332, PMID 18220336, PMID 8180467